ME2 (Homo sapiens): relations recorded in KEGG
These relations were computed from reaction records, so a cited paper may support only one of the underlying steps.

ME2 catalyses a step that follows the step catalysed by DDO; KYAT3; NIT2; NPL.